CMP-3-deoxy-D-manno-octulosonate biosynthesis in Escherichia coli O8 (strain IAI1)

Class: Nucleotide-sugar biosynthesis

Sub-pathway: CMP-3-deoxy-D-manno-octulosonate from 3-deoxy-D-manno-octulosonate and CTP
Step 1 of 1: 3-deoxy-manno-octulosonate cytidylyltransferase, gene kdsB (ECIAI1_0959), UniProt B7M847, EC 2.7.7.38
  3-deoxy-alpha-D-manno-oct-2-ulosonate + CTP = CMP-3-deoxy-beta-D-manno-octulosonate + diphosphate [RHEA:23448]
  Location: Cytoplasm
  Function: Activates KDO (a required 8-carbon sugar) for incorporation into bacterial lipopolysaccharide in Gram-negative bacteria.
  Evidence for the pathway: by sequence model
